# DEAFNESS, DIGENIC, GJB2/GJB6 (disorder)
Organism: Homo sapiens
Source: DisGeNet, disease

Members (3):
1. GJB2, GJB3, GJB6